TSBP1 (Homo sapiens): relations recorded in Comparative Toxicogenomics Database

TSBP1 is affected by (+)-catechin [PMID 24763279]; 2,3,7,8-tetrachlorodibenzodioxine [PMID 21296121]; Aflatoxin B2 alpha [PMID 30157460]; Arsenic [PMID 25304211]; benzo[a]pyrene [PMID 22316170]; bis(2-ethylhexyl) phthalate [PMID 31163220]; bisphenol A [PMID 31601247]; butanal [PMID 26079696]; silicon dioxide [PMID 23806026, 25895662].